Reaction: L-Glutamate 5-semialdehyde <-> H2O + (S)-1-Pyrroline-5-carboxylate (SABIO-RK)
Pathways: Arginine and proline metabolism; Biosynthesis of amino acids; Biosynthesis of secondary metabolites; Carbapenem biosynthesis; Metabolic pathways
KEGG Reaction: R03314